An enzyme

## Reaction
* (1) 3'-phospho-5'-adenylyl sulfate + [dermatan]-4-O-sulfo-N-acetyl-D-galactosamine = adenosine 3',5'-bisphosphate + [dermatan]-4,6-di-O-sulfo-N-acetyl-D-galactosamine
* (2) 3'-phospho-5'-adenylyl sulfate + [chondroitin]-4-O-sulfo-N-acetyl-D-galactosamine = adenosine 3',5'-bisphosphate + [chondroitin]-4,6-di-O-sulfo-N-acetyl-D-galactosamine

## Reactions in KEGG
* 3'-Phosphoadenylyl sulfate + Dermatan 4-sulfate <=> Adenosine 3',5'-bisphosphate + Dermatan 4,6-sulfate (R10868)
* 3'-Phosphoadenylyl sulfate + Chondroitin 4-sulfate <=> Adenosine 3',5'-bisphosphate + Chondroitin 4,6-sulfate (R10869)

## Substrates
* 3'-phospho-5'-adenylyl sulfate; [dermatan]-4-O-sulfo-N-acetyl-D-galactosamine; [chondroitin]-4-O-sulfo-N-acetyl-D-galactosamine

## Products
* adenosine 3',5'-bisphosphate; [dermatan]-4,6-di-O-sulfo-N-acetyl-D-galactosamine; [chondroitin]-4,6-di-O-sulfo-N-acetyl-D-galactosamine

## Pathways
* Glycosaminoglycan biosynthesis - chondroitin sulfate / dermatan sulfate (map00532)

The enzyme described above: N-acetylgalactosamine 4-sulfate 6-O-sulfotransferase
EC 2.8.2.33
Class: Transferases > Transferring sulfur-containing groups > Sulfotransferases
Systematic name: 3'-phosphoadenylyl-sulfate:[dermatan]-4-O-sulfo-N-acetyl-D-galactosamine 6-O-sulfonotransferase
Also called: GalNAc4S-6ST; CHST15 (gene name); 3'-phosphoadenylyl-sulfate:[dermatan]-4-O-sulfo-N-acetyl-D-galactosamine 6-O-sulfotransferase

## Comment
* The enzyme is activated by divalent cations and reduced glutathione. The enzyme from human transfers sulfate to position 6 of both internal residues and non-reducing terminal GalNAc 4-sulfate residues of chondroitin sulfate and dermatan sulfate. Oligosaccharides derived from chondroitin sulfate also serve as acceptors but chondroitin sulfate E, keratan sulfate and heparan sulfate do not. Differs from EC 2.8.2.17, chondroitin 6-sulfotransferase, in being able to use both chondroitin and dermatan as effective substrates

## Orthologs
* N-acetylgalactosamine 4-sulfate 6-O-sulfotransferase (CHST15, K08106): human CHST15

## History
* EC 2.8.2.33 created 2005, modified 2010

## References
* Ito Y and Habuchi O. Purification and characterization of N-acetylgalactosamine 4-sulfate 6-O-sulfotransferase from the squid cartilage. J Biol Chem 275:34728-36 (2000) PMID:10871629
* Ohtake S et al. Human N-acetylgalactosamine 4-sulfate 6-O-sulfotransferase cDNA is related to human B cell recombination activating gene-associated gene. J Biol Chem 276:43894-900 (2001) PMID:11572857
